Data on one enzyme class from the literature (BRENDA) (part 2 of 3)
IC50 in Mycobacterium tuberculosis: 0.0005 mM for N-(2-chloro-4-fluorobenzyl)-4-((3,5-dimethyl-1H-pyrazol-1-yl)methyl)benzamide (pH 6.8, 25°C) [Guardia 2016]; 0.0005 mM for N-[(2-chloro-4-fluorophenyl)methyl]-4-[(3-methyl-1H-pyrazol-1-yl)methyl]benzamide (pH 6.8, 25°C) [Guardia 2016]; 0.00054 mM for N-(2-bromobenzyl)-4-[(3,5-dimethyl-1H-pyrazol-1-yl)methyl]benzamide (pH 6.8, 25°C) [Guardia 2016]; 0.001 mM for N-(2-trifluorobenzyl)-4-((3,5-dimethyl-1H-pyrazol-1-yl)methyl)-benzamide (pH 6.8, 25°C) [Guardia 2016]; 0.00126 mM for N-(2-chlorobenzyl)-4-((3,5-dimethyl-1H-pyrazol-1-yl)methyl)benzamide (pH 6.8, 25°C) [Guardia 2016]; 0.0014 mM for N-[(2-chloro-4-fluorophenyl)methyl]-4-[(dimethyl-1,3-thiazol-2-yl)methyl]benzamide (pH 6.8, 25°C) [Guardia 2016]; 0.00158 mM for N-(3-propan-2-yloxybenzyl)-4-((3,5-dimethyl-1H-pyrazol-1-yl)methyl)benzamide (pH 6.8, 25°C) [Guardia 2016]; 0.00158 mM for N-(3-bromobenzyl)-4-((3,5-dimethyl-1H-pyrazol-1-yl)methyl)benzamide (pH 6.8, 25°C) [Guardia 2016]; 0.00158 mM for N-(3-chlorobenzyl)-4-((3,5-dimethyl-1H-pyrazol-1-yl)methyl)benzamide (pH 6.8, 25°C) [Guardia 2016]; 0.00251 mM for N-(2-nitrobenzyl)-4-((3,5-dimethyl-1H-pyrazol-1-yl)methyl)benzamide (pH 6.8, 25°C) [Guardia 2016]; 0.00251 mM for N-(3-methanesulfonybenzyl)-4-((3,5-dimethyl-1H-pyrazol-1-yl)-methyl)benzamide (pH 6.8, 25°C) [Guardia 2016]; 0.0031 mM for N-(4-fluorobenzyl)-4-((3,5-dimethyl-1H-pyrazol-1-yl)methyl)benzamide (pH 6.8, 25°C) [Guardia 2016]; 0.00325 mM for N-[(2-chloro-4-fluorophenyl)methyl]-4-[(2-methyl-1,3-thiazol-4-yl)methyl]benzamide (pH 6.8, 25°C) [Guardia 2016]; 0.0034 mM for N-[(2-chloro-4-fluorophenyl)methyl]-4-[(6-methylpyridin-2-yl)-oxy]benzamide (pH 6.8, 25°C) [Guardia 2016]; 0.00593 mM for N-(benzyl)-4-((3,5-dimethyl-1H-pyrazol-1-yl)methyl)benzamide (pH 6.8, 25°C) [Guardia 2016]; 0.00016 mM for Genz10850 (pH and temperature not specified in the publication) [Chollet 2018]; 0.0024 mM for GENZ8575 (pH and temperature not specified in the publication) [Chollet 2018]; 0.00312 mM for 2-(6-chloro-4-oxoquinazolin-3(4H)-yl)-N-(furan-2-ylmethyl)acetamide (pH 6.8, 25°C) [Pedgaonkar 2014]; 0.00312 mM for 2-(6-chloro-2-methyl-4-oxoquinazolin-3(4H)-yl)-N-phenylacetamide (pH 6.8, 25°C) [Pedgaonkar 2014]; 0.00452 mM for 2-(6-chloro-2-methyl-4-oxoquinazolin-3(4H)-yl)-N-(furan-2-ylmethyl)acetamide (pH 6.8, 25°C) [Pedgaonkar 2014]; 0.00456 mM for 2-(6-chloro-4-oxoquinazolin-3(4H)-yl)-N-(2-chloro-5-(trifluoromethyl)phenyl)acetamide (pH 6.8, 25°C) [Pedgaonkar 2014]; 0.00512 mM for N-(6-nitrobenzo[d]thiazol-2-yl)-2-(4-oxoquinazolin-3(4H)-yl)acetamide (pH 6.8, 25°C) [Pedgaonkar 2014]
IC50 in Mycobacterium tuberculosis: 0.00601 mM for 2-(2-methyl-4-oxoquinazolin-3(4H)-yl)-N-(thiophen-2-ylmethyl)acetamide (pH 6.8, 25°C) [Pedgaonkar 2014]; 0.00616 mM for 2-(2-methyl-4-oxoquinazolin-3(4H)-yl)-N-(6-nitrobenzo[d]thiazol-2-yl)acetamide (pH 6.8, 25°C) [Pedgaonkar 2014]; 0.00676 mM for 2-(6-chloro-2-methyl-4-oxoquinazolin-3(4H)-yl)-N-(thiophen-2-ylmethyl)acetamide (pH 6.8, 25°C) [Pedgaonkar 2014]; 0.00686 mM for N-(furan-2-ylmethyl)-2-(2-methyl-4-oxoquinazolin-3(4H)-yl)acetamide (pH 6.8, 25°C) [Pedgaonkar 2014]; 0.00712 mM for 2-(6-chloro-4-oxoquinazolin-3(4H)-yl)-N-(thiophen-2-ylmethyl)acetamide (pH 6.8, 25°C) [Pedgaonkar 2014]; 0.00716 mM for 2-(6-chloro-2-methyl-4-oxoquinazolin-3(4H)-yl)-N-(2-chloro-5-(trifluoromethyl)phenyl)acetamide (pH 6.8, 25°C) [Pedgaonkar 2014]; 0.00778 mM for 2-(6-chloro-4-oxoquinazolin-3(4H)-yl)-N-phenylacetamide (pH 6.8, 25°C) [Pedgaonkar 2014]; 0.00816 mM for N-(2-chloro-5-(trifluoromethyl)phenyl)-2-(4-oxoquinazolin-3(4H)-yl)acetamide (pH 6.8, 25°C) [Pedgaonkar 2014]; 0.00836 mM for N-(benzo[d]thiazol-2-yl)-2-(6-chloro-2-methyl-4-oxoquinazolin-3(4H)-yl)acetamide (pH 6.8, 25°C) [Pedgaonkar 2014]; 0.00892 mM for 2-(2-methyl-4-oxoquinazolin-3(4H)-yl)-N-phenylacetamide (pH 6.8, 25°C) [Pedgaonkar 2014]; 0.00906 mM for N-(2-chloro-5-(trifluoromethyl)phenyl)-2-(2-methyl-4-oxoquinazolin-3(4H)-yl)acetamide (pH 6.8, 25°C) [Pedgaonkar 2014]; 0.000183 mM for (4-(9H-fluoren-9-yl)piperazin-1-yl) (phenyl)methanone (pH 7.0, 25°C) [Rotta 2015]; 0.000222 mM for (4-(9H-fluoren-9-yl)piperazin-1-yl) (4-tolyl)methanone (pH 7.0, 25°C) [Rotta 2015]; 0.00024 mM for (4-(9H-fluoren-9-yl)piperazin-1-yl) (3-fluorophenyl)methanone (pH 7.0, 25°C) [Rotta 2015]; 0.00025 mM for (4-(9H-Fluoren-9-yl)piperazin-1-yl) (3-tolyl)methanone (pH 7.0, 25°C) [Rotta 2015]; 0.000361 mM for (4-(9H-fluoren-9-yl)piperazin-1-yl) (2-fluorophenyl)methanone (pH 7.0, 25°C) [Rotta 2015]; 0.000397 mM for (4-(9H-fluoren-9-yl)piperazin-1-yl) (4-fluorophenyl)methanone (pH 7.0, 25°C) [Rotta 2015]; 0.00157 mM for (4-(9H-fluoren-9-yl)piperazin-1-yl) (2,5-difluorophenyl)methanone (pH 7.0, 25°C) [Rotta 2015]; 0.00169 mM for (4-(9H-fluoren-9-yl)piperazin-1-yl) (4-chlorophenyl)methanone (pH 7.0, 25°C) [Rotta 2015]; 0.0029 mM for (4-(9H-fluoren-9-yl)piperazin-1-yl) (4-methoxyphenyl)methanone (pH 7.0, 25°C) [Rotta 2015]; 0.0000053 mM for 2-(o-tolyloxy)-5-hexylphenol (pH 6.8, 23°C, at 10 nM enzyme concentration) [Luckner 2010]; 0.0000503 mM for 2-(o-tolyloxy)-5-hexylphenol (pH 6.8, 23°C, at 100 nM enzyme concentration) [Luckner 2010]
IC50 in Mycobacterium tuberculosis: 0.00003 mM for 2-(ethanesulfonyl)-7-[2-[(Z)-(hydroxyimino)methyl]-4-(trifluoromethyl)phenoxy]-2,3,1-benzodiazaborinin-1(2H)-ol (pH 6.8, 23°C) [Xia 2018]; 0.0004 mM for 7-[2-[(Z)-(hydroxyimino)methyl]-4-(trifluoromethyl)phenoxy]-2-(methanesulfonyl)-2,3,1-benzodiazaborinin-1(2H)-ol (pH 6.8, 23°C) [Xia 2018]; 0.0023 mM for 2-(ethanesulfonyl)-6-[2-[(E)-(hydroxyimino)methyl]-4-(trifluoromethyl)phenoxy]-2,3,1-benzodiazaborinin-1(2H)-ol (pH 6.8, 23°C) [Xia 2018]; 0.012 mM for 5-[2-[(E)-(hydroxyimino)methyl]phenoxy]-2,1-benzoxaborol-1(3H)-ol (pH 6.8, 23°C) [Xia 2018]; 0.044 mM for 6-[4-(trifluoromethyl)phenoxy]-2,1-benzoxaborol-1(3H)-ol (pH 6.8, 23°C) [Xia 2018]; 0.079 mM for 4-[[1-hydroxy-2-(methanesulfonyl)-1,2-dihydro-2,3,1-benzodiazaborinin-7-yl]oxy]benzonitrile (pH 6.8, 23°C) [Xia 2018]; 0.00001005 mM for 1-cyclohexyl-N-(2,5-dimethylphenyl)-5-oxopyrrolidine-3-carboxamide (pH and temperature not specified in the publication) [Lu 2010]; 0.00014 mM for 1-cyclohexyl-N-(5'-hydroxy-[1,1':4',1''-terphenyl]-2'-yl)-5-oxopyrrolidine-3-carboxamide (pH and temperature not specified in the publication) [Lu 2010]; 0.00039 mM for 1-cyclohexyl-N-(3,5-dichlorophenyl)-5-oxopyrrolidine-3-carboxamide (pH and temperature not specified in the publication) [Lu 2010]; 0.00039 mM for N-([1,1'-biphenyl]-4-yl)-1-cyclohexyl-5-oxopyrrolidine-3-carboxamide (pH and temperature not specified in the publication) [Lu 2010]; 0.00516 mM for (4-benzylpiperidin-1-yl)(p-tolyl)methanone (pH and temperature not specified in the publication) [Lu 2010]; 0.0018 mM for 1-(2-furoyl)-4-[3-[3-(tert-butyl)phenoxy]benzyl]piperazine (at pH 6.8 and 25°C) [Taira 2020]; 0.0022 mM for 1-(2-furoyl)-4-[3-[2-(sec-butyl)phenoxy]benzyl]piperazine (at pH 6.8 and 25°C) [Taira 2020]; 0.0034 mM for 1-(2-furoyl)-4-[3-(2-ethylphenoxy)benzyl]piperazine (at pH 6.8 and 25°C) [Taira 2020]; 0.005 mM for 1-(2-furoyl)-4-[3-[2-(tert-butyl)phenoxy]benzyl]piperazine (at pH 6.8 and 25°C) [Taira 2020]; 0.0054 mM for isoniazid (at pH 6.8 and 25°C) [Taira 2020]; 0.0078 mM for 1-(2-furoyl)-4-[3-(2-methylphenoxy)benzyl]piperazine (at pH 6.8 and 25°C) [Taira 2020]; 0.0096 mM for 1-(2-furoyl)-4-[3-(phenoxy)benzyl]piperazine (at pH 6.8 and 25°C) [Taira 2020]; 0.0228 mM for 1-(2-furoyl)-4-[3-[3-(trifluoromethyl)phenoxy]benzyl]piperazine (at pH 6.8 and 25°C) [Taira 2020]; 26.8 mM for 1-(2-furoyl)-4-[3-[4-(methoxycarbonylmethyl)phenoxy]benzyl]piperazine (at pH 6.8 and 25°C) [Taira 2020]
KM in Mycobacterium tuberculosis: 0.0015 mM for trans-2-hexadecenoyl-CoA (pH 6.8, 25°C, wild-type enzyme) [Quemard 1995]; 0.002 mM for trans-2-octenoyl-[acyl-carrier protein] (pH 6.8, 25°C, wild-type enzyme) [Quemard 1995]; 0.0027 mM for trans-2-octenoyl-[acyl-carrier protein] (pH 6.8, 25°C, mutant enzyme S94A) [Quemard 1995]; 0.0045 mM for NADH (pH 6.8, 25°C, cosubstrate: trans-2-hexadecenoyl-CoA, wild-type enzyme) [Quemard 1995]; 0.0058 mM for NADH (pH 6.8, 25°C, cosubstrate: trans-2-dodecenoyl-CoA, wild-type enzyme) [Quemard 1995]; 0.0076 mM for NADH (pH 6.8, 25°C, cosubstrate: trans-2-octenoyl-CoA, wild-type enzyme) [Quemard 1995]; 0.0081 mM for NADH (pH 6.8, 25°C, cosubstrate: trans-2-octenoyl-[acyl-carrier protein], wild-type enzyme) [Quemard 1995]; 0.0373 mM for NADH (pH 6.8, 25°C, cosubstrate: trans-2-octenoyl-[acyl-carrier protein], mutant enzyme S94A) [Quemard 1995]; 0.048 mM for trans-2-dodecenoyl-CoA (pH 6.8, 25°C, wild-type enzyme) [Quemard 1995]; 0.065 mM for NADH (pH 6.8, 25°C, cosubstrate: trans-2-octenoyl-CoA, mutant enzyme S94A) [Quemard 1995]; 0.467 mM for trans-2-octenoyl-CoA (pH 6.8, 25°C, wild-type enzyme) [Quemard 1995]; 0.688 mM for trans-2-octenoyl-CoA (pH 6.8, 25°C, mutant enzyme S94A) [Quemard 1995]; 0.0196 mM for trans-2-dodecenoyl-CoA (pH 7.5, 25°C, mutant enzyme T266D) [Molle 2010]; 0.0203 mM for trans-2-dodecenoyl-CoA (pH 7.5, 25°C, mutant enzyme T266E) [Molle 2010]; 0.0409 mM for trans-2-dodecenoyl-CoA (pH 7.5, 25°C, wild-type enzyme) [Molle 2010]; 0.0523 mM for trans-2-dodecenoyl-CoA (pH 7.5, 25°C, mutant enzyme T266A) [Molle 2010]
kcat in Mycobacterium tuberculosis: 1.46 s-1 for trans-2-dodecenoyl-CoA (pH 7.5, 25°C, mutant enzyme T266D) [Molle 2010]; 2.49 s-1 for trans-2-dodecenoyl-CoA (pH 7.5, 25°C, mutant enzyme T266E) [Molle 2010]; 5.34 s-1 for trans-2-dodecenoyl-CoA (pH 7.5, 25°C, wild-type enzyme) [Molle 2010]; 7.12 s-1 for trans-2-dodecenoyl-CoA (pH 7.5, 25°C, mutant enzyme T266A) [Molle 2010]
kcat/KM in Mycobacterium tuberculosis: 74.49 mM-1 s-1 for trans-2-dodecenoyl-CoA (pH 7.5, 25°C, mutant enzyme T266D) [Molle 2010]; 122.7 mM-1 s-1 for trans-2-dodecenoyl-CoA (pH 7.5, 25°C, mutant enzyme T266E) [Molle 2010]; 130.6 mM-1 s-1 for trans-2-dodecenoyl-CoA (pH 7.5, 25°C, wild-type enzyme) [Molle 2010]; 136.13 mM-1 s-1 for trans-2-dodecenoyl-CoA (pH 7.5, 25°C, mutant enzyme T266A) [Molle 2010]
Function in Mycobacterium tuberculosis: metabolism (key enzyme involved in the biosynthesis of long-chain fatty acids and of mycolic acids, specific components of the mycobacterial cell wall) [Nguyen 2002]; metabolism (the enzyme is involved in mycolic acid biosynthesis) [Quemard 1995]; metabolism (the enzyme is involved in type II fatty acid biosynthetic pathway) [Joshi 2018]; metabolism (the enzyme is involved in the type II fatty acid biosynthesis pathway of Mycobacterium tuberculosis) [He 2007]; metabolism (the enzyme catalyzes the NADH-dependent reduction of long-chain trans-2-enoyl-ACP fatty acids, an intermediate in mycolic acid biosynthesis) [Schroeder 2005]; metabolism (key enzyme in the biosynthesis of mycolic acids) [Subba Rao 2008]; metabolism (the enzyme is involved on the biosynthetic pathway for mycolic acids) [Nguyen 2001]; metabolism (the enzyme is involved in the mycobacterial fatty acid biosynthesis pathway. It is essential for the survival of Mycobacterium tuberculosis) [Chollet 2018]; physiological function (the enzyme is the causative agent of tuberculosis) [Chollet 2018]; metabolism (the enzyme is a member of the mycobacterial type II dissociated fatty acid biosynthesis system) [Rotta 2015]; metabolism (the enzyjme is a member of an FAS-II system that prefers longer chain fatty acylsubstrates for the purpose of synthesizing mycolic acids, a major component of mycobacterial cell walls) [Rozwarski 1999]; metabolism (the enzyme is involved in the biosynthesis of mycolic acids) [Da Costa 2012]; metabolism (the enzyme is involved in mycolic acid biosynthesis. It is part of the dissociative type 2 fatty acid synthase (FASII) system) [Gurvitz 2010]; metabolism (InhA belongs to the FAS-II system and participates in the mycolic acid pathway. The long-chain fatty acids produced by the FAS-II system serve as precursors for the formation of the meromycolic acids, which represent the C40-C60 main chain of mycolic acids) [Marrakchi 2000]; metabolism (the enzyme is an essential enzyme of the mycolic acid biosynthetic pathway) [Molle 2010]
Post-translational modification in Mycobacterium tuberculosis: phosphoprotein (InhA is phosphorylated in vitro by multiple Ser/Thr kinases on residue Thr266.. Activity of InhA is controlled via phosphorylation. Thr266 is the unique kinase phosphoacceptor, both in vitro and in vivo. The physiological relevance of Thr266 phosphorylation is demonstrated using inhA phosphoablative (T266A) or phosphomimetic (T266D/E) mutants. Enoyl reductase activity is severely impaired in the mimetic mutants in vitro, as a consequence of a reduced binding affinity to NADH. Introduction of inhA_T266D/E fails to complement growth and mycolic acid defects of an inhA-thermosensitive Mycobacterium smegmatis strain, in a similar manner to what is observed following isoniazid treatment. Phosphorylation of InhA may represent an unusual mechanism that allows Mycobacterium tuberculosis to regulate its mycolic acid content, thus offering a new approach to future anti-tuberculosis drug development) [Molle 2010]
Variants in Mycobacterium tuberculosis: S94A (mutation confers resistance to both isoniazid and ethionamide. Binding of NADH to the mutant is altered) [Quemard 1995]; I16T (mutation in the glycine-rich loop. Although very flexible, in the wild-type enzyme/NADH complex, the NADH molecule keeps its extended conformation firmly bound to the binding site of the enzyme. In the mutant complex, the NADH pyrophosphate moiety undergoes considerable conformational changes, reducing its interactions with its binding site and probably indicating the initial phase of ligand expulsion from the cavity) [Schroeder 2005]; I21V (mutation in the glycine-rich loop. Although very flexible, in the wild-type enzyme/NADH complex, the NADH molecule keeps its extended conformation firmly bound to the binding site of the enzyme. In the mutant complex, the NADH pyrophosphate moiety undergoes considerable conformational changes, reducing its interactions with its binding site and probably indicating the initial phase of ligand expulsion from the cavity) [Schroeder 2005]; K165A (mutation prevents NADH from binding) [Chollet 2018]; K165M (mutation prevents NADH from binding) [Chollet 2018]; K165Q (mutation has no effect on NADH binding) [Chollet 2018]; K165R (mutation has no effect on NADH binding) [Chollet 2018]; Y158A (mutation improves the KM for the cofactor by a factor of 13) [Chollet 2018]; Y158F (mutation improves the KM for the cofactor by a factor of 33) [Chollet 2018]; Y158S (mutation has no effect on NADH binding) [Chollet 2018]; I21V (isoniazid-resistant mutant) [Da Costa 2012]; D148G (diazaborine-resistant mutant) [Xia 2018]; E219A (diazaborine-resistant mutant) [Xia 2018]; E219G (diazaborine-resistant mutant) [Xia 2018]; I16T (diazaborine-resistant mutant) [Xia 2018]; I202T (diazaborine-resistant mutant) [Xia 2018]; P151S (diazaborine-resistant mutant) [Xia 2018]; R195L (diazaborine-resistant mutant) [Xia 2018]; R195Q (diazaborine-resistant mutant) [Xia 2018]; T266A (phosphoablative mutant with activity similar to wild-type enzyme) [Molle 2010]; T266D (phosphomimetic mutant with strongly reduced activity (31.4% compared to wild-type enzyme), introduction of inhA_T266D fails to complement growth and mycolic acid defects of an inhA-thermosensitive Mycobacterium smegmatis strain, in a similar manner to what is observed following isoniazid treatment) [Molle 2010]; T266E (phosphomimetic mutant with strongly reduced activity (29.5% compared to wild-type enzyme), introduction of inhA_T266E fails to complement growth and mycolic acid defects of an inhA-thermosensitive Mycobacterium smegmatis strain, in a similar manner to what is observed following isoniazid treatment) [Molle 2010]
Variants in Mycobacterium tuberculosis: I21V (similar to wild-type InhA, cross-linking of the isoniazid resistant mutant gives three bands on SDS-PAGE assigned to monomer, dimer, and tetrameric forms of the protein. The inhibition of the enzyme with the isoniazid-NAD adduct results in loss of the band assigned to tetramer. In contrast, cross-linking in the presence of saturating concentrations of NADH yields a lower amount of the tetramer upon SDS-PAGE) [Kruh 2007]; I47T (similar to wild-type InhA, cross-linking of the isoniazid resistant mutant gives three bands on SDS-PAGE assigned to monomer, dimer, and tetrameric forms of the protein. The inhibition of the enzyme with the isoniazid-NAD adduct results in loss of the band assigned to tetramer. In contrast, cross-linking in the presence of saturating concentrations of NADH yields a lower amount of the tetramer upon SDS-PAGE) [Kruh 2007]; S94A (similar to wild-type InhA, cross-linking of the isoniazid resistant mutant gives three bands on SDS-PAGE assigned to monomer, dimer, and tetrameric forms of the protein. The inhibition of the enzyme with the isoniazid-NAD adduct results in loss of the band assigned to tetramer. In contrast, cross-linking in the presence of saturating concentrations of NADH yields a lower amount of the tetramer upon SDS-PAGE) [Kruh 2007]
Subunits in Mycobacterium tuberculosis: homodimer [Quemard 1995]; tetramer [Kruh 2007]
Molecular weight in Mycobacterium tuberculosis: 28500 Da (SDS-PAGE) [Quemard 1995]; 114600 Da (gel filtration) [Kruh 2007]
pH optimum in Mycobacterium tuberculosis: 6.8 (assay at) [Quemard 1995, Guardia 2016, Pedgaonkar 2014]; 7.5 (assay at) [Nguyen 2001]
Temperature optimum in Mycobacterium tuberculosis: 25 °C (assay at) [Quemard 1995, Nguyen 2001, Guardia 2016, Pedgaonkar 2014]
Crystal structure in Mycobacterium tuberculosis: molecular docking studies are performed on the crystal structure of Mycobacterium tuberculosis enoyl reductase (InhA) complexed with 1-cyclohexyl-N-(3,5-dichlorophenyl)-5-oxopyrrolidine-3-carboxamide [Joshi 2018]; the crystal structure of the enzyme in complex with the inhibitor N-(4-methylbenzoyl)-4-benzylpiperidine reveals the binding mode of the inhibitor within the active site [He 2007]; overview of 80 available crystal structures of wild-type and mutant InhA, in its apo form, in complex with its cofactor, with an analogue of its natural ligands (C16 fatty acid and/or NADH) or with inhibitor [Chollet 2018]; crystallization of InhA with isoniazid-NADP bound and the structure of the complex is solved [Argyrou 2007]; crystallization and structure determination of InhA ternary complexes with PT501, PT504, PT506, PT511, PT512 and PT514 [Spagnuolo 2017]; the crystal structure of the enzyme in complex with NAD+ and trans-2-hexadecenoyl-(N-acetylcysteamine)-thioester reveals that the substrate binds in a general U-shaped conformation, with the trans double bond positioned directly adjacent to the nicotinamide ring of NAD+. The side chain of Tyr158 directly interacts with the thioester carbonyl oxygen of the C16 fatty acyl substrate and therefore can help stabilize the enolate intermediate, proposed to form during substrate catalysis. Hydrophobic residues, primarily from the substrate binding loop (residues 196-219), engulf the fatty acyl chain portion of the substrate. The substrate binding loop of InhA is longer than that of other enoyl-ACP reductases and creates a deeper substrate binding crevice, consistent with the ability of InhA to recognize longer chain fatty acyl substrates [Rozwarski 1999]; hanging drop vapor diffusion technique, formation of the ternary enzyme/NAD+x012-(o-tolyloxy)-5-hexylphenol complex [Luckner 2010]
Cloning in Mycobacterium tuberculosis: overexpressed in Escherichia coli [Nguyen 2002]; overexpression in Escherichia coli [Quemard 1995, Nguyen 2001]; expression of InHA-6xHis protein in Escherichia coli (BL21) [Joshi 2018]; expression in Escherichia coli (BL21) [Guardia 2016]; expression in Escherichia coli BL21 (DE3) [Pedgaonkar 2014]; expression in Escherichia coli BL21(DE3)pLysS [Luckner 2010]; expression Saccharomyces cerevisiae etr1D cells lacking Etr1p, the 2-trans-enoyl-thioester reductase of mitochondrial type 2 fatty acid synthase. Yeast mitochondria are used as a surrogate compartment for hosting the drug-target protein InhA from mycobacterial FASII. The heterologous enzyme is ectopically expressed in a yeast mutant strain from which the native gene encoding the corresponding mitochondrial FASII enzyme is missing. Using an appropriate fungal mitochondrial leader sequence, the mycobacterial protein is directed to the mitochondria, where it can rescue the respiratory growth phenotype of the mutant. The rationale behind the assay is that added antimycolates are foreseen to inhibit the mycobacterial enzyme, thereby recreating the respiratory deficiency of the original mutant, discernible as poor colony formation and growth on glycerol medium [Gurvitz 2010]; expression in Escherichia coli BL-21 [Xia 2018]; the inhA gene is cloned into the pMK1 mycobacterial expression vector under the control of the strong promoter hsp60. The resulting construct is used to transform Mycobacterium bovis BCG Pasteur in order to allow overproduction of recombinant His-tagged InhA [Molle 2010]; expressed with N-terminal hexa-histidine motifs in Escherichia coli BL21 (DE3) pLysS cells [Kruh 2007]
Application in Mycobacterium tuberculosis: pharmacology (structural investigations of reactive isoniazid species in order to promote the design of new inhibitors of InhA as potential antituberculous drugs) [Nguyen 2002]; pharmacology (the enzyme is a target for the development of new anti-tubercular drugs) [Chollet 2018]; pharmacology (the enzyme is a target for developing novel anti-tubercular agents) [Pedgaonkar 2014]
Substrates and products in Mycobacterium tuberculosis ATCC 25618: no activity with crotonoyl-CoA. The enzyme preferentially reduces long-chain 2-trans-enoyl-ACP substrates (12-24 carbons). The two substrates bind to InhA via a sequential kinetic mechanism, with the preferred ordered addition of NADH and the enoyl substrate. The chemical mechanism involves stereospecific hydride transfer of the 4S hydrogen of NADH to the C3 position of the 2-trans-enoyl substrate, followed by protonation at C2 of an enzymestabilized enolate intermediate [Quemard 1995]; trans-2-dodecenoyl-CoA + NADH + H+ -> dodecanoyl-CoA + NAD+ [Quemard 1995, Guardia 2016, Rotta 2015, Molle 2010]; trans-2-hexadecenoyl-CoA + NADH + H+ -> hexadecanoyl-CoA + NAD+ [Quemard 1995]; trans-2-octenoyl-CoA + NADH + H+ -> octanoyl-CoA + NAD+ [Quemard 1995, He 2007]; trans-2-octenoyl-[acyl-carrier protein] + NADH + H+ -> octanoyl-[acyl-carrier protein] + NAD+ [Quemard 1995]; trans-2-decenoyl-CoA + NADH + H+ -> decanoyl-CoA + NAD+ [Pedgaonkar 2014]
Inhibitors (-) in Mycolicibacterium smegmatis: isoniazid [Vilcheze 2000]
Function in Mycolicibacterium smegmatis: malfunction (thermal inactivation of InhA at 42°C in Mycobacterium smegmatis results in the inhibition of mycolic acid biosynthesis, a decrease in hexadecanoic acid (C16:0) and a concomitant increase of tetracosanoic acid (C24:0) in a manner equivalent to that seen in isoniazid-treated cells. The InhA-inactivated cells, like isoniazid-treated cells, undergo a drastic morphological change, leading to cell lysis. InhA inactivation, alone, is sufficient to induce the accumulation of saturated fatty acids, cell wall alterations, and cell lysis) [Vilcheze 2000]

Enzyme: EC 1.3.1.118: meromycolic acid enoyl-[acyl-carrier-protein] reductase.
Names used in Mycobacterium tuberculosis: enoyl-acyl carrier protein reductase [Nguyen 2002, Rotta 2015, Taira 2020]; InhA Protein [Nguyen 2002, Quemard 1995]; enoyl-ACP reductase [Joshi 2018, Rozwarski 1999, Luckner 2010]; InhA [Joshi 2018, Schroeder 2005, Subba Rao 2008, Nguyen 2001, Guardia 2016, Pan 2012, Pedgaonkar 2014, Argyrou 2007, Spagnuolo 2017, Rozwarski 1999, Luckner 2010, Vasconcelos 2010, Da Costa 2012, Gurvitz 2010, Xia 2018, Marrakchi 2000, Lu 2010, Kruh 2007, Jain 2021, Taira 2020]; enoyl acyl carrier protein reductase InhA [He 2007]; FASII enoyl-ACP reductase [Pan 2012]; enoyl-ACP reductase InhA [Chollet 2018]; enoyl acyl carrier protein reductase [Pedgaonkar 2014]; MtInhA [Rotta 2015]; 2-trans-enoyl-ACP(CoA) reductase [Vasconcelos 2010]; 2-trans-enoyl-ACP reductase [Da Costa 2012, Jain 2021]; 2-trans-enoyl-acyl carrier protein reductase [Marrakchi 2000]; FAS-II enoyl reductase [Kruh 2007]
Protein in Mycobacterium tuberculosis ATCC 25618: inhA (P9WGR1) (cf. EC 1.3.1.9) [Quemard 1995, He 2007, Subba Rao 2008, Guardia 2016]; inhA (P9WGR1) [Schroeder 2005, Chollet 2018, Pedgaonkar 2014, Rotta 2015, Argyrou 2007, Spagnuolo 2017, Rozwarski 1999, Luckner 2010, Da Costa 2012, Xia 2018, Lu 2010, Molle 2010, Kruh 2007]
Protein in Mycolicibacterium smegmatis: inhA (P42829) [Vilcheze 2000]
Names used in Mycolicibacterium smegmatis: InhA [Vilcheze 2000]

References:
[Nguyen 2002] Nguyen, M.; Quemard, A.; Broussy, S.; Bernadou, J.; Meunier, B. Mn(III) pyrophosphate as an efficient tool for studying the mode of action of isoniazid on the InhA protein of Mycobacterium tuberculosis (2002), Antimicrob. Agents Chemother., 46, 2137-2144 .
[Quemard 1995] Quemard, A.; Sacchettini, J.; Dessen, A.; Vilcheze, C.; Bittman, R.; Jacobs, W.J.; Blanchard, J. Enzymatic characterization of the target for isoniazid in Mycobacterium tuberculosis (1995), Biochemistry, 34, 8235-8241 .
[Joshi 2018] Joshi, S.; Dixit, S.; Basha, J.; Kulkarni, V.; Aminabhavi, T.; Nadagouda, M.; Lherbet, C. Pharmacophore mapping, molecular docking, chemical synthesis of some novel pyrrolyl benzamide derivatives and evaluation of their inhibitory activity against enoyl-ACP reductase (InhA) and Mycobacterium tuberculosis (2018), Bioorg. Chem., 81, 440-453 .
[He 2007] He, X.; Alian, A.; Ortiz de Montellano, P. Inhibition of the Mycobacterium tuberculosis enoyl acyl carrier protein reductase InhA by arylamides (2007), Bioorg. Med. Chem., 15, 6649-6658 .
[Schroeder 2005] Schroeder, E.; Basso, L.; Santos, D.; De Souza, O. Molecular dynamics simulation studies of the wild-type, I21V, and I16T mutants of isoniazid-resistant Mycobacterium tuberculosis enoyl reductase (InhA) in complex with NADH Toward the understanding of NADH-InhA different affinities (2005), Biophys. J., 89, 876-884 .
[Subba Rao 2008] Subba Rao, G.; Vijayakrishnan, R.; Kumar, M. Structure-based design of a novel class of potent inhibitors of InhA, the enoyl acyl carrier protein reductase from Mycobacterium tuberculosis A computer modelling approach (2008), Chem. Biol. Drug Des., 72, 444-449 .
[Nguyen 2001] Nguyen, M.; Quemard, A.; Marrakchi, H.; Bernadou, J.; Meunier, B. The nonenzymatic activation of isoniazid by MnIII-pyrophosphate in the presence of NADH produces the inhibition of the enoyl-ACP reductase InhA from Mycobacterium tuberculosis (2001), Chemistry, 4, 35-40 .
[Guardia 2016] Guardia, A.; Gulten, G.; Fernandez, R.; Gomez, J.; Wang, F.; Convery, M.; Blanco, D.; Martinez, M.; Perez-Herran, E.; Alonso, M.; Ortega, F.; Rullas, J.; Calvo, D.; Mata, L.; Young, R.; Sacchettini, J.; Mendoza-Losana, A.; Remuinan, M. N-Benzyl-4-((heteroaryl)methyl)benzamides a new class of direct NADH-dependent 2-trans enoyl-acyl carrier protein reductase (InhA) inhibitors with antitubercular activity (2016), ChemMedChem, 11, 687-701 .
[Pan 2012] Pan, P.; Tonge, P. Targeting InhA, the FASII enoyl-ACP reductase SAR studies on novel inhibitor scaffolds (2012), Curr. Top. Med. Chem., 12, 672-693 .
[Chollet 2018] Chollet, A.; Maveyraud, L.; Lherbet, C.; Bernardes-Genisson, V. An overview on crystal structures of InhA protein Apo-form, in complex with its natural ligands and inhibitors (2018), Eur. J. Med. Chem., 146, 318-343 .
[Pedgaonkar 2014] Pedgaonkar, G.; Sridevi, J.; Jeankumar, V.; Saxena, S.; Devi, P.; Renuka, J.; Yogeeswari, P.; Sriram, D. Development of 2-(4-oxoquinazolin-3(4H)-yl)acetamide derivatives as novel enoyl-acyl carrier protein reductase (InhA) inhibitors for the treatment of tuberculosis (2014), Eur. J. Med. Chem., 86, 613-627 .
[Rotta 2015] Rotta, M.; Pissinate, K.; Villela, A.; Back, D.; Timmers, L.; Bachega, J.; De Souza, O.; Santos, D.; Basso, L.; Machado, P. Piperazine derivatives Synthesis, inhibition of the Mycobacterium tuberculosis enoyl-acyl carrier protein reductase and SAR studies (2015), Eur. J. Med. Chem., 90, 436-447 .
[Argyrou 2007] Argyrou, A.; Vetting, M.; Blanchard, J. New insight into the mechanism of action of and resistance to isoniazid Interaction of Mycobacterium tuberculosis enoyl-ACP reductase with INH-NADP (2007), J. Am. Chem. Soc., 129, 9582-9583 .
[Spagnuolo 2017] Spagnuolo, L.; Eltschkner, S.; Yu, W.; Daryaee, F.; Davoodi, S.; Knudson, S.; Allen, E.; Merino, J.; Pschibul, A.; Moree, B.; Thivalapill, N.; Truglio, J.; Salafsky, J.; Slayden, R.; Kisker, C.; Tonge, P. Evaluating the contribution of transition-state destabilization to changes in the residence time of triazole-based InhA inhibitors (2017), J. Am. Chem. Soc., 139, 3417-3429 .
[Vilcheze 2000] Vilcheze, C.; Morbidoni, H.; Weisbrod, T.; Iwamoto, H.; Kuo, M.; Sacchettini, J.; Jacobs Jr., W. Inactivation of the inhA-encoded fatty acid synthase II (FASII) enoyl-acyl carrier protein reductase induces accumulation of the FASI end products and cell lysis of Mycobacterium smegmatis (2000), J. Bacteriol., 182, 4059-4067 .
[Rozwarski 1999] Rozwarski, D.; Vilcheze, C.; Sugantino, M.; Bittman, R.; Sacchettini, J. Crystal structure of the Mycobacterium tuberculosis enoyl-ACP reductase, InhA, in complex with NAD+ and a C16 fatty acyl substrate (1999), J. Biol. Chem., 274, 15582-15598 .
[Luckner 2010] Luckner, S.; Liu, N.; Am Ende, C.; Tonge, P.; Kisker, C. A slow, tight binding inhibitor of InhA, the enoyl-acyl carrier protein reductase from Mycobacterium tuberculosis (2010), J. Biol. Chem., 285, 14330-14337 .
[Vasconcelos 2010] Vasconcelos, I.; Basso, L.; Santos, D. Kinetic and equilibrium mechanisms of substrate binding to Mycobacterium tuberculosis enoyl reductase Implications to function-based antitubercular agent design (2010), J. Braz. Chem. Soc., 21, 1503-1508 .
[Da Costa 2012] Da Costa, A.; Pauli, I.; Dorn, M.; Schroeder, E.; Zhan, C.; De Souza, O. Conformational changes in 2-trans-enoyl-ACP (CoA) reductase (InhA) from M. tuberculosis induced by an inorganic complex A molecular dynamics simulation study (2012), J. Mol. Model., 18, 1779-1790 .
[Gurvitz 2010] Gurvitz, A. Triclosan inhibition of mycobacterial InhA in Saccharomyces cerevisiae Yeast mitochondria as a novel platform for in vivo antimycolate assays (2010), Lett. Appl. Microbiol., 50, 399-405 .
[Xia 2018] Xia, Y.; Zhou, Y.; Carter, D.; McNeil, M.; Choi, W.; Halladay, J.; Berry, P.; Mao, W.; Hernandez, V.; O'Malley, T.; Korkegian, A.; Sunde, B.; Flint, L.; Woolhiser, L.; Scherman, M.; Gruppo, V.; Hastings, C.; Robertson, G.; Ioerger, T.; Sacchettini, J. Discovery of a cofactor-independent inhibitor of Mycobacterium tuberculosis InhA (2018), Life Sci. Alliance, 1, e201800025 .
[Marrakchi 2000] Marrakchi, H.; Laneelle, G.; Quemard, A. InhA, a target of the antituberculous drug isoniazid, is involved in a mycobacterial fatty acid elongation system, FAS-II (2000), Microbiology, 146, 289-296 .
[Lu 2010] Lu, X.; You, Q.; Chen, Y. Recent progress in the identification and development of InhA direct inhibitors of mycobacterium tuberculosis (2010), Mini Rev. Med. Chem., 10, 182-193 .
[Molle 2010] Molle, V.; Gulten, G.; Vilcheze, C.; Veyron-Churlet, R.; Zanella-Cleon, I.; Sacchettini, J.; Jacobs Jr, W.; Kremer, L. Phosphorylation of InhA inhibits mycolic acid biosynthesis and growth of Mycobacterium tuberculosis (2010), Mol. Microbiol., 78, 1591-1605 .
[Kruh 2007] Kruh, N.; Rawat, R.; Ruzsicska, B.; Tonge, P. Probing mechanisms of resistance to the tuberculosis drug isoniazid Conformational changes caused by inhibition of InhA, the enoyl reductase from Mycobacterium tuberculosis (2007), Protein Sci., 16, 1617-1627 .
[Jain 2021] Jain, S.; Sharma, S.; Sen, D.; Pandya, S. Enoyl-acyl carrier protein reductase (INHA) A remarkable target to exterminate tuberculosis (2021), Anti-Infect. Agents, 19, 252-266 .
[Taira 2020] Taira, J.; Umei, T.; Inoue, K.; Kitamura, M.; Berenger, F.; Sacchettini, J.C.; Sakamoto, H.; Aoki, S. Improvement of the novel inhibitor for Mycobacterium enoyl-acyl carrier protein reductase (InhA) a structure-activity relationship study of KES4 assisted by in silico structure-based drug screening (2020), J. Antibiot., 73, 372-381 .